# Rho GTPase-activating protein 31
KEGG ortholog K20646
Symbol: ARHGAP31, CDGAP

## Diseases
Adams-Oliver syndrome (H01413)

## Functional classification
KEGG Orthology (KO) > Brite Hierarchies > Protein families: genetic information processing > Membrane trafficking
Membrane trafficking > Others > Rho GTPase associated proteins > Rho GTPase-activating proteins

## Genes in model organisms
Homo sapiens (human): ARHGAP31
Mus musculus (house mouse): Arhgap31
Rattus norvegicus (rat): Arhgap31
Danio rerio (zebrafish): arhgap31

## Cross-references
GO: 0005096

## References
Itoh RE et al. Activation of rac and cdc42 video imaged by fluorescent resonance energy transfer-based single-molecule probes in the membrane of living cells. Mol Cell Biol 22:6582-91 (2002) PMID:12192056
